Kinetic measurements of one enzymatic reaction
Homo sapiens: glucose-1,6-bisphosphate synthase (EC 2.7.1.106), PGM2L1 (Q6PCE3). Source: Molecular identification of mammalian phosphopentomutase and glucose-1,6-bisphosphate synthase, two members of the alpha-D-phosphohexomutase family (PMID 17804405).
  - forward direction; recombinant; pH 7.4, 30 °C; concentration(unknown compound) 0.0008 to 0.0028 mg/ml, Km(Glucose 6-phosphate) 3.6e-07 ± 2e-08 M, Vmax 1.283e-05 ± 8.333e-07 mol s^-1 g^-1, kcat/Km(Glucose 6-phosphate) 2.6e+06 ± 1e+05 M^-1 s^-1
Homo sapiens: glucose-1,6-bisphosphate synthase (EC 2.7.1.106), PGM2 (Q96G03). Source: Molecular identification of mammalian phosphopentomutase and glucose-1,6-bisphosphate synthase, two members of the alpha-D-phosphohexomutase family (PMID 17804405).
  - forward direction
  values for wildtype N-terminal His-tagged, pH 7.4, 30.0 °C: Km(Glucose 6-phosphate) 3.6e-07 M, kcat/Km(Glucose 6-phosphate) 2.6e+06 M^-1 s^-1
Homo sapiens: glucose-1,6-bisphosphate synthase (EC 2.7.1.106), PGM2 (Q96G03). Source: Isoenzymes of phosphoglucomutase from human red blood cells: isolation and kinetic properties (PMID 2533352).
  - forward direction; tissue erythrocyte; cofactor Mg2+; rate law Ping Pong; pH 7.5, 37 °C; concentration(Glucose 6-phosphate) 0.002 M, Km(Glucose 6-phosphate) 0.00022 M, concentration(Glycerate 1,3-bisphosphate) 4e-06 M, concentration(Mg2+) 0.002 M
  - forward direction; tissue erythrocyte; cofactor Mg2+; rate law Ping Pong; pH 7.5, 37 °C; concentration(Mg2+) 0.002 M, Km(Glucose 6-phosphate) 0.0003 M, concentration(Glycerate 1,3-bisphosphate) 4e-06 M, concentration(Glucose 6-phosphate) 0.002 M

Reaction: Glycerate 1,3-bisphosphate + Glucose 6-phosphate <-> Glycerate 3-phosphate + Glucose 1,6-bisphosphate (SABIO-RK)